Text mining of the figure suggests these Homo sapiens genes: POSTN, FABP7, BCL2, SLC38A2, SLC16A7, JAK2, PLG, CXCR2, CCL2, CXCL1, CXCL8, LEF1, PTEN, MTOR, RARRES2, TNF, STAT1, PCDH7, BCL2L1, REST

Caption: Molecular mechanisms underlying breast cancer brain colonization and adaptation within the brain microenvironment. Following extravasation into the brain parenchyma, disseminated breast cancer cells undergo a series of adaptive processes that enable metastatic colonization (1). Dormancy and reactivation: Disseminated tumor cells may initially enter a dormant state regulated by the ERK/p38 signaling balance. Microenvironmental cues including VCAM1, TGF-β1, POSTN, ECM stiffness, and MUC5AC-cMET/CD44v6 signaling promote tumor cell reactivation and proliferation (2). Vascular co-option: Metastatic cells exploit existing brain vasculature through β1 integrin- and L1CAM-mediated adhesion. Tumor-derived CCL2 recruits macrophages that secrete IL-6 and OSM, which activate the lnc-BM-JAK2/STAT3/ICAM-1 signaling axis to support vascular co-option and metastatic survival (3). Tumor-brain microenvironment crosstalk: Astrocytes and microglia undergo tumor-induced functional reprogramming. Cytokines such as IL-6, TGF-β and CCL2 activate STAT3 and NF-κB signaling, while exosomal miR-503 promote M2-like microglial polarization and immune suppression. M2-polarized microglia secrete IL-6 and CCL2 to recruit M-MDSCs, thereby sustaining an immunosuppressive microenvironment. In addition, tumor-derived soluble E-cadherin (sEcad) activates astrocytes through the CXCL1/8-CXCR2 signaling axis, reinforcing a pro-tumor feedback loop (4). Metabolic reprogramming: Metastatic breast cancer cells undergo metabolic reprogramming to adapt to the brain microenvironment. FABP7 enhances fatty acid utilization and glycolysis, whereas GRP94 upregulation promotes autophagy through increased IAPs and BCL2 expression. The FAM50A-C9ORF78 complex drives asparagine synthesis via ASNS, while LEF1-mediated glutathione production protects tumor cells from ROS-induced oxidative stress. Tumor-derived EV-miR-199b-5p disrupts neuron-astrocyte metabolic coupling by targeting SLC transporters (SLC1A2, SLC38A2 and SLC16A7), leading to extracellular accumulation of glutamate, glutamine and lactate. In addition, RARRES2 deficiency activates the PTEN-mTOR-SREBP1 pathway to promote lipid metabolic remodeling and tumor survival (5). Gap-junction signaling: Communication between tumor cells and astrocytes through Cx43-PCDH7 gap junctions enables cGAMP transfer and activation of the STING pathway in astrocytes, leading to IFN-α and TNF-α release and activation of STAT1/NF-κB signaling in tumor cells. Gap-junction signaling also induces IL-6/IL-8-ET-1 signaling that activates the AKT/MAPK pathway and confers therapy resistance. Astrocyte-derived exosomes silence PTEN, whereas polyunsaturated fatty acids activate PPARγ signaling to promote tumor proliferation. In addition, astrocytic CDK5 suppresses MHC-I presentation to facilitate immune evasion, while microglia support tumor survival through NT-3 mediated MET (6). Neuronal support: Metastatic cells acquire neuronal-like properties by expressing GABAA receptors and GABA transporters, enabling GABA metabolism to generate NADH as an alternative energy source. Tumor cells also form pseudo-tripartite synapses with glutamatergic neurons via NMDA receptor signaling, while SRRM4-mediated REST alternative splicing promotes neuronal gene programs that facilitate metabolic adaptation and metastatic persistence
Paper: Breast cancer brain metastasis: from molecular insights to therapeutic innovation. Xiaoxi Han, et al. Front Immunol. 2026 Mar 27;17(NA). PMC13066322, F3
Pathway figure: Molecular mechanisms underlying breast cancer brain colonization and adaptation within the brain microenvironment
